Solute carrier family 25 (Mitochondrial carrier (gene SLC25A11, UniProt A5D954, BMDBP02540)

Organism: Bos taurus
Type: enzyme
General function: Involved in binding

Associated metabolites:
Oxoglutaric acid